h3f3a (ZFIN:ZDB-GENE-040426-1928)
Organism: Danio rerio
Type: Gene Ontology causal activity model

Other statements:
- h3-3a (part of nucleosome) [PMID 23028350]